SRSF1 (serine and arginine rich splicing factor 1)
Homo sapiens, CollecTRI2

Regulator class: other regulator or complex
Content: signed links from curated resources and from text mining of abstracts (ExTRI2); counts in brackets are statements of an increase or a decrease

Repressed targets (1):
- NFKB1 (nuclear factor kappa B subunit 1): TRRUST; PMID 19183244

Targets with no sign in the literature, given a positive sign by the database's default rules (12):
- VIM (vimentin): IntAct; PMID 23663783
- SRSF2 (serine and arginine rich splicing factor 2): IntAct; PMID 23663783
- HNRNPL (heterogeneous nuclear ribonucleoprotein L): IntAct; PMID 23663783
- AURKB (aurora kinase B): IntAct; PMID 23663783
- MYC (MYC proto-oncogene, bHLH transcription factor): TRRUST; PMID 22545246
- AURKA (aurora kinase A): IntAct; PMID 23663783
- SRSF1 (serine and arginine rich splicing factor 1): IntAct; PMID 23663783
- RSRC2 (arginine and serine rich coiled-coil 2): IntAct; PMID 23663783
- HNRNPH1 (heterogeneous nuclear ribonucleoprotein H1): IntAct; PMID 23663783
- SRSF7 (serine and arginine rich splicing factor 7): IntAct; PMID 23663783
- COL1A1 (collagen type I alpha 1 chain): IntAct; PMID 23663783
- RRM2 (ribonucleotide reductase regulatory subunit M2): IntAct; PMID 23663783
